Subunit: DPP4
Organism: Homo sapiens

Complexes listed under this subunit:
1. ADA-DPP4 complex: ADA, DPP4 [CORUM; PMID 518903]
2. DPP4 x2 [PDB; PDB:4n8d, PDB:2qjr, PDB:2ole, PDB:5j3j, PDB:2qt9, PDB:1j2e, PDB:2jid, PDB:3d4l]